Pathway: L-lysine biosynthesis via DAP pathway
Organism: Bartonella henselae (strain ATCC 49882 / DSM 28221 / CCUG 30454 / Houston 1) (Rochalimaea henselae)

Class: Amino-acid biosynthesis

Sub-pathway: (S)-tetrahydrodipicolinate from L-aspartate
Step 3 of 4: 4-hydroxy-tetrahydrodipicolinate synthase, gene dapA (BH05000), UniProt Q6G468, EC 4.3.3.7
  L-aspartate 4-semialdehyde + pyruvate = (2S,4S)-4-hydroxy-2,3,4,5-tetrahydrodipicolinate + H2O + H(+) [RHEA:34171]
  Location: Cytoplasm
  Evidence for the pathway: by sequence model
Step 4 of 4: 4-hydroxy-tetrahydrodipicolinate reductase, gene dapB (BH12440), UniProt Q6G2G3, EC 1.17.1.8
  (S)-2,3,4,5-tetrahydrodipicolinate + NAD(+) + H2O = (2S,4S)-4-hydroxy-2,3,4,5-tetrahydrodipicolinate + NADH + H(+) [RHEA:35323]
  (S)-2,3,4,5-tetrahydrodipicolinate + NADP(+) + H2O = (2S,4S)-4-hydroxy-2,3,4,5-tetrahydrodipicolinate + NADPH + H(+) [RHEA:35331]
  Location: Cytoplasm
  Function: Catalyzes the conversion of 4-hydroxy-tetrahydrodipicolinate (HTPA) to tetrahydrodipicolinate.
  Evidence for the pathway: by sequence model

Sub-pathway: LL-2,6-diaminopimelate from (S)-tetrahydrodipicolinate (succinylase route)
Step 1 of 3: 2,3,4,5-tetrahydropyridine-2,6-dicarboxylate N-succinyltransferase, gene dapD (BH00720), UniProt Q6G549, EC 2.3.1.117
  (S)-2,3,4,5-tetrahydrodipicolinate + succinyl-CoA + H2O = (S)-2-succinylamino-6-oxoheptanedioate + CoA [RHEA:17325]
  Location: Cytoplasm
  Evidence for the pathway: by sequence model
Step 3 of 3: Succinyl-diaminopimelate desuccinylase, gene dapE (BH00520), UniProt Q6G567, EC 3.5.1.18
  N-succinyl-(2S,6S)-2,6-diaminopimelate + H2O = (2S,6S)-2,6-diaminopimelate + succinate [RHEA:22608]
  Cofactors: Zn(2+), Co(2+)
  Function: Catalyzes the hydrolysis of N-succinyl-L,L-diaminopimelic acid (SDAP), forming succinate and LL-2,6-diaminopimelate (DAP), an intermediate involved in the bacterial biosynthesis of lysine and meso-diaminopimelic acid, an essential component of bacterial cell walls.
  Evidence for the pathway: by sequence model

Sub-pathway: DL-2,6-diaminopimelate from LL-2,6-diaminopimelate
Step 1 of 1: Diaminopimelate epimerase, gene dapF (BH16600), UniProt Q6G1L7, EC 5.1.1.7
  (2S,6S)-2,6-diaminopimelate = meso-2,6-diaminopimelate [RHEA:15393]
  Location: Cytoplasm
  Function: Catalyzes the stereoinversion of LL-2,6-diaminopimelate (L,L-DAP) to meso-diaminopimelate (meso-DAP), a precursor of L-lysine and an essential component of the bacterial peptidoglycan.
  Evidence for the pathway: by sequence model
